Organism: Homo sapiens
Source: CollecTRI2
Regulator class: candidate transcription cofactor
Content: signed links from curated resources and from text mining of abstracts (ExTRI2); counts in brackets are statements of an increase or a decrease

Repressed targets (2):
- LMNA (lamin A/C): ExTRI2 (0 up, 2 down); PMID 18495328
- TERF1 (telomeric repeat binding factor 1): ExTRI2; PMID 36124691

Regulator: LBR (lamin B receptor)
